MNXR188479: Mycolic Acid Cyclopropanation

Reaction: S-adenosyl-L-homocysteine (MNXM1102167) + Cyclopropanated methoxy-meroacid ACP (2 cyclopropane rings) (MNXM7224) = S-adenosyl-L-methionine (MNXM1363767) + Cyclopropanated methoxy-meroacid ACP (1 cyclopropane ring) (MNXM7223)
Not balanced or not checked.
Compounds:
- S-adenosyl-L-homocysteine (MNXM1102167; chebi:57856), C14H20N6O5S, charge 0, SMILES NC1=NC=NC2=C1N=CN2[C@@H]1O[C@H](CSCC[C@H]([NH3+])C(=O)[O-])[C@@H](O)[C@H]1O
- Cyclopropanated methoxy-meroacid ACP (2 cyclopropane rings) (MNXM7224; biggM:mmeroacidcyc2ACP)
- S-adenosyl-L-methionine (MNXM1363767; chebi:59789), C15H23N6O5S, charge 1, SMILES C[S+](CC[C@H]([NH3+])C(=O)[O-])C[C@H]1O[C@@H](N2C=NC3=C2N=CN=C3N)[C@H](O)[C@@H]1O
- Cyclopropanated methoxy-meroacid ACP (1 cyclopropane ring) (MNXM7223; biggM:mmeroacidcyc1ACP)

The same reaction in each source database:
- BiGG MYC2CYC2: S-Adenosyl-L-homocysteine + H+ + Cyclopropanated methoxy-meroacid ACP (2 cyclopropane rings) = S-Adenosyl-L-methionine + Cyclopropanated methoxy-meroacid ACP (1 cyclopropane ring)
- ModelSEED rxn10629 (Mycolic Acid Cyclopropanation; MYC2CYC2): S-Adenosyl-L-methionine + cyclopropanated methoxy-meroacid ACP (1 cyclopropane ring) = S-Adenosyl-homocysteine + H+ + cyclopropanated methoxy-meroacid ACP (2 cyclopropane rings)
